Complex: Nuclear exosome targeting complex
Organism: Homo sapiens
Complex Portal accession: CPX-2735
Also called: NEXT complex

Promotes the exosomal degradation of a subset of non-coding promoter-upstream transcripts, enhancer RNAs and 3′-extended products of histone and small nuclear RNA transcription. It also targets intronic RNA for decay and/or processing of embedded small nucleolar RNAs. Most probably acts by disentangling ribonucleoprotein complexes and threading unwound RNAs into the nuclear exosome channel (CPX-476, CPX-591).

Gene Ontology: nuclear exosome targeting complex (GO:0062141); RNA helicase activity (GO:0003724); RNA catabolic process (GO:0006401); nucleus (GO:0005634)

Components:
- MTREX (Exosome RNA helicase MTR4, UniProt P42285)
- ZCCHC8 (Zinc finger CCHC domain-containing protein 8, UniProt Q6NZY4)
- RBM7 (RNA-binding protein 7, UniProt Q9Y580)

EC: 3.6.4.13
Rhea reactions: RHEA:13065
PDB structures: 5lxy, 5lxr
Evidence: biological system reconstruction evidence based on inference from background scientific knowledge used in manual assertion (ECO:0005547)
References: PMID 27905398, PMID 21855801